Obesity-epilepsy
The Hidden Metabolic Roots of Epilepsy. Carmen Rubio, et al. Biomedicines. 2026 Apr;14(4). PMC13113497, F3

Obesity-epilepsy. 1. In obesity, visceral adipose tissue acts as an active endocrine organ; hypertrophic adipocytes and infiltrating macrophages release pro-inflammatory cytokines: TNF-α, IL-6, IL-1β; adipokines and FFA. 2. Released cytokines and FFA can cross and disrupt the BBB, promoting infiltration of peripheral immune cells into the central nervous system. 3. Recruited immune cells, along with activated microglia and astrocytes, secrete ROS and other cytokines that facilitate neuronal hyperexcitability and synaptic remodeling. 4. Cytokines directly affect neuronal signaling by increasing surface expression of AMPA glutamate receptors, amplifying NMDA receptor phosphorylation, and simultaneously reducing GABA-A receptor activity. 5. Prolonged exposure to cytokines modifies activation characteristics of ion channels, especially ATP-sensitive potassium (KATP) channels; blockade of KATP channels causes membrane depolarization, lowering the seizure threshold. 6. Obesity leads to dysregulation of adipokines; hyperleptinemia accompanied by central leptin insensitivity (leptin resistance) alters hypothalamic signaling by affecting the JAK2/STAT3 and PI3K-AKT pathways, resulting in increased appetite and decreased GABAergic inhibition. 7. The decrease in adiponectin levels in obesity hinders the activation of the AMPK pathway, causing it to lose its insulin-sensitizing and anti-inflammatory functions, thus intensifying oxidative stress and neuronal susceptibility. 8. Resistin is released by adipose tissue in obesity, promoting insulin resistance and the release of pro-inflammatory cytokines. Upward arrows (↑) indicate increased expression, activity, or upregulation; downward arrows (↓) indicate decreased expression, activity, or downregulation. Created in BioRender. Carpinteyro, S. (2026) https://BioRender.com/nh783nu (accessed on 23 March 2026)
